# EHMT1 protein (gene EHMT1, UniProt A5PK11, BMDBP00402)

Organism: Bos taurus
Type: enzyme
General function: Involved in histone-lysine N-methyltransferase activity

## Associated metabolites
L-Lysine; S-Adenosylhomocysteine; S-Adenosylmethionine; Zinc; N(6)-Methyllysine